R-7050
Mus musculus, Comparative Toxicogenomics Database, MeSH C582845

Effects on cell and tissue processes:
- R-7050 inhibits the reaction [HMGB1 protein results in increased positive regulation of neuron apoptotic process], in Brain, Microglia, Cell Line, Neurons (PMID 39357688)
